FAP promotes clear cell renal cell carcinoma progression via activating the PI3K/AKT/mTOR signaling pathway
FAP promotes clear cell renal cell carcinoma progression via activating the PI3K/AKT/mTOR signaling pathway. Kun Jiang, et al. Cancer Cell Int. 2023;23:217. PMC10523722, F9

The schematic diagram explains the molecular mechanism underlying the pro-ccRCC effect of FAP. Briefly, FAP modulates the expression of downstream PI3K/AKT/mTOR signaling pathway, thereby promoting ccRCC proliferation, migration and invasion and inhibiting apoptosis
